EC 3.1.3.99: IMP-specific 5'-nucleotidase (BRENDA)
BRENDA pathways: purine metabolism
KEGG pathways: Purine metabolism
MetaCyc pathways: adenosine nucleotides degradation I

Protein in Saccharomyces cerevisiae: studied in [Itoh 1994]; ISN1 (Q99312) [Itoh 2003]
Natural substrates and products in Saccharomyces cerevisiae: IMP + H2O -> inosine + phosphate (highly specific substrate) [Itoh 1994]; no activity with AMP, dIMP, GMP, XMP, UMP, dTMP, CMP, 2'(3')-IMP, D-ribose 5-phosphate, phenyl phosphate, and beta-glyerophosphate [Itoh 1994]; IMP + H2O -> inosine + phosphate [Itoh 2003]
Metals and ions in Saccharomyces cerevisiae: Co2+ (may substitute Mg2+) [Itoh 1994]; Mg2+ (enzyme activity is absolutely dependent on bivalent metals with Mg2+ as most potent one) [Itoh 1994]; Mn2+ (may substitute Mg2+) [Itoh 1994]
Activators (+) in Saccharomyces cerevisiae: ADP (121% activity at 2.5 mM) [Itoh 1994]; ATP (243% activity at 2.5 mM) [Itoh 1994]; cyclic AMP (130% activity at 2.5 mM) [Itoh 1994]; diadenosine pentaphosphate (252% activity at 2.5 mM) [Itoh 1994]; Diadenosine tetraphosphate (283% activity at 2.5 mM) [Itoh 1994]; diadenosine triphosphate (200% activity at 2.5 mM) [Itoh 1994]; not stimulated by AMP, GTP, CTP, adenosine 5'-[alpha,beta-methylene]diphosphate, and 2,3-bisphosphoglycerate [Itoh 1994]; UTP (139% activity at 2.5 mM) [Itoh 1994]
Inhibitors (-) in Saccharomyces cerevisiae: CTP (86% residual activity at 2.5 mM) [Itoh 1994]; GTP (75% residual activity at 2.5 mM) [Itoh 1994]
Specific activity in Saccharomyces cerevisiae: 0.056 µmol/min/mg (crude extract, at pH 6.5 and 37°C) [Itoh 1994]; 102.5 µmol/min/mg (after 1830.4fold purification, at pH 6.5 and 37°C) [Itoh 1994]
Function in Saccharomyces cerevisiae: metabolism (the enzyme regulates intracellular IMP amounts) [Itoh 2003]
Subunits in Saccharomyces cerevisiae: homotetramer (2 * 55400, SDS-PAGE) [Itoh 1994]; x * 1480, calculated from amino acid sequence [Itoh 2003]
Molecular weight in Saccharomyces cerevisiae: 55400 Da (2 * 55400, SDS-PAGE) [Itoh 1994]; 220000 Da (gel filtration) [Itoh 1994]
pH optimum in Saccharomyces cerevisiae: 6-6.5 (with 100 mM imidazole/HCl buffer or 100 mM sodium acetate buffer in the presence of 25 mM Mg2+) [Itoh 1994]
Purification in Saccharomyces cerevisiae: ammonium sulfate precipitation and DEAE-Toyopearl column chromatography [Itoh 1994]
Names used in Saccharomyces cerevisiae: IMP-specific 5-nucleotidase [Itoh 1994, Itoh 2003]; Isn1 [Itoh 1994]; inosine 5'-monophosphate-specific 5'-nucleotidase [Itoh 2003]; Isn1 (formerly named YOR155c, gene name) [Itoh 2003]

Protein in Rattus norvegicus: studied in [Skladanowski 1989]
Natural substrates and products in Rattus norvegicus: IMP + H2O -> inosine + phosphate [Skladanowski 1989]
Inhibitors (-) in Rattus norvegicus: 5'-deoxy-5'-isobutylthioadenosine (noncompetitive inhibition) [Skladanowski 1989]; 5'-deoxy-5'-isobutylthioinosine (noncompetitive inhibition) [Skladanowski 1989]
IC50 in Rattus norvegicus: 26 mM for 5'-deoxy-5'-isobutylthioadenosine (at pH 7.4 and 37°C) [Skladanowski 1989]; 710 mM for 5'-deoxy-5'-isobutylthioinosine (at pH 7.4 and 37°C) [Skladanowski 1989]
Localisation in Rattus norvegicus: cytosol [Skladanowski 1989]
Source tissue in Rattus norvegicus: heart [Skladanowski 1989]; liver [Skladanowski 1989]; polymorphonuclear leucocyte [Skladanowski 1989]
Names used in Rattus norvegicus: IMP-specific cytosolic 5-nucleotidase [Skladanowski 1989]

Protein in Saccharomyces cerevisiae ATCC 204508: ISN1 (Q99312) [Itoh 2003]
Natural substrates and products in Saccharomyces cerevisiae ATCC 204508: IMP + H2O -> inosine + phosphate [Itoh 2003]

References:
[Skladanowski 1989] Skladanowski, A.C.; Sala, G.B.; Newby, A.C. Inhibition of IMP-specific cytosolic 5'-nucleotidase and adenosine formation in rat polymorphonuclear leucocytes by 5'-deoxy-5'-isobutylthio derivatives of adenosine and inosine (1989), Biochem. J., 262, 203-208.
[Itoh 1994] Itoh, R. Purification and some properties of an IMP-specific 5'-nucleotidase from yeast (1994), Biochem. J., 298, 593-598.
[Itoh 2003] Itoh, R.; Saint-Marc, C.; Chaignepain, S.; Katahira, R.; Schmitter, J.M.; Daignan-Fornier, B. The yeast ISN1 (YOR155c) gene encodes a new type of IMP-specific 5-nucleotidase (2003), BMC Biochem., 4, 4-4.